SGPP1 (Homo sapiens): relations recorded in Comparative Toxicogenomics Database
Pathway Commons computed the links between genes from records about chemicals. Many just mean that two genes share a chemical or a treatment in the cited papers.

SGPP1 has its expression controlled by NOG [PMID 27188386].
SGPP1 is affected by 2,3,7,8-tetrachlorodibenzodioxine [PMID 21570461, 22298810, 34747641]; FR900359 [PMID 37730182]; aflatoxin B1 [PMID 27153756]; bilirubin IXalpha [PMID 20196124]; bis(2-ethylhexyl) phthalate [PMID 31163220]; bortezomib [PMID 20977926]; cadmium atom [PMID 24376830, 35301059, 37325564]; caffeine [PMID 35688186]; cisplatin [PMID 27392435]; daidzein [PMID 16963248]; dorsomorphin [PMID 27188386]; doxorubicin [PMID 29803840]; genistein [PMID 16963248]; glycitein [PMID 16963248]; methylmercury chloride [PMID 23179753, 28001369]; panobinostat [PMID 26272509, 27188386]; picoxystrobin [PMID 33512557]; sodium arsenite [PMID 34032870]; sunitinib [PMID 31533062]; trichostatin A [PMID 24935251, 26272509, 27188386]; urethane [PMID 28818685]; valproic acid [PMID 24383497, 24935251, 26272509, 27188386, 28001369, 29154799].